# GguR regulon

Organism: Cupriavidus taiwanensis
Source: RegPrecise 3
Regulator type: Transcription factor
Size: 7 genes in 4 operons
Method: comparative genomics reconstruction; positions are relative to the first gene's start codon

Regulated operons:
- gguR. Site: CTGTCATCGTATGACTG at -91 (score 4.9). Genes: gguR (RALTA_B0132): Predicted D-glucarate or D-galactorate utilization regulator, GntR family.
- kdgD-kgsD. Site: TTGTCGTACGATGACTG at -94 (score 4.9). Genes: kdgD (RALTA_B0137): 5-dehydro-4-deoxyglucarate dehydratase (EC 4.2.1.41); kgsD (RALTA_B0136): Alpha-ketoglutaric semialdehyde dehydrogenase (EC 1.2.1.26).
- garD. Sites: ATGTTGTCGTACAACAC at -155 (score 4.9); ATGTTGTCAGACAACGT at -54 (score 5). Genes: garD (RALTA_B0782): D-galactarate dehydratase (EC 4.2.1.42).
- gudD-tctC2-tctC1. Site: CAGTCATACGATGACAG at -109 (score 4.9). Genes: gudD (RALTA_B0133): Glucarate dehydratase (EC 4.2.1.40); tctC2 (RALTA_B0134): Tripartite tricarboxylate transporter family receptor, putative transporter for uronates; tctC1 (RALTA_B0135): Tripartite tricarboxylate transporter family receptor, putative transporter for uronates.

Biological process: Glucarate utilization; Galactarate utilization
Regulator family: GntR/Others
Regulator locus tag: RALTA_B0132
Regulog: GguR - Ralstonia
